LAT-VAV1 multiprotein complex
Homo sapiens, CORUM

The authors show that upon tyrosine phosphorylation, LAT binds Grb2, PLC-gamma1, the p85 subunit of PI3K, and other critical signaling molecules. They provide evidence that LAT plays an important role in linking the TCR to cellular activation.

Synonyms: LAT-PLC-gamma-1-p85-GRB2-CBL-VAV-SLP-76 signaling complex, C305 activated
Functions: cell surface receptor protein tyrosine kinase signaling pathway; phosphatidylinositol-mediated signaling; response to stimulus
Cell line: Jurkat T cells
Purification: coimmunoprecipitation
Reference: PMID 9489702

Subunits (7):
- CBL (Cbl proto-oncogene): E3 ubiquitin-protein ligase CBL
- PIK3R1 (phosphoinositide-3-kinase regulatory subunit 1): Phosphatidylinositol 3-kinase regulatory subunit alpha
- LAT (linker for activation of T cells): Linker for activation of T-cells family member 1
- VAV1 (vav guanine nucleotide exchange factor 1): Proto-oncogene vav
- PLCG1 (phospholipase C gamma 1): 1-phosphatidylinositol 4,5-bisphosphate phosphodiesterase gamma-1
- GRB2 (growth factor receptor bound protein 2): Growth factor receptor-bound protein 2
- LCP2 (lymphocyte cytosolic protein 2): Lymphocyte cytosolic protein 2
